1-(1-Alkenyl)-sn-glycerol (cpd14504) in ModelSEED biochemistry

formula C5H9O3R, charge 0, mass 118.0; SMILES */C=C\OC[C@@H](O)CO

Synonyms: 1-O-(1Z-alkenyl)-sn-glycerol; 1-O-(Z)-alk-1-enyl-sn-glycerol

KEGG C15645; ChEBI 77297

Formed in:
- H2O + 1-Alkenylglycerophosphoethanolamine <=> H+ + Phosphoethanolamine + 1-(1-Alkenyl)-sn-glycerol (rxn07257, EC 3.1.4.-)
- H2O + 1-(1-Alkenyl)-sn-glycero-3-phosphate <=> Phosphate + 1-(1-Alkenyl)-sn-glycerol (rxn51415)